hanpo-GEM: Glycolysis
Organism: Ogataea polymorpha
70 reactions and 63 genes.

- 3-methyl-2-oxobutanoate + H+ → CO2 + isobutyraldehyde in the cytoplasm. 3-methyl-2-oxobutanoate decarboxylase (EC 4.1.1.-, 4.1.1.1, 4.1.1.43, 4.1.1.74), encoded by Hanpo2_13455 or Hanpo2_95297 or Hanpo2_99052. PMID 12902239.
- H+ + isobutyraldehyde + NADH → isobutanol + NAD in the cytoplasm. aldehyde dehydrogenase (isobutyl alcohol, NAD) (EC 1.1.1.-, 1.1.1.1, 1.1.1.284), encoded by Hanpo2_15412 or Hanpo2_82460 or Hanpo2_97210. PMID 12702265.
- H+ + isobutyraldehyde + NADPH → isobutanol + NADP(+) in the cytoplasm. aldehyde dehydrogenase (isobutyl alcohol, NADP) (EC 1.1.1.2), encoded by Hanpo2_15478 or Hanpo2_15480 or Hanpo2_16382 or Hanpo2_16921 or Hanpo2_81378. PMID 11742541, 12423374.
- acetaldehyde + H2O + NADP(+) → acetate + 2 H+ + NADPH in the cytoplasm. aldehyde dehydrogenase (acetaldehyde, NADP) (EC 1.2.1.4), encoded by Hanpo2_16609 or Hanpo2_16764 or Hanpo2_50694 or Hanpo2_92047 or Hanpo2_92307 or Hanpo2_94101. PMID 15256563.
- acetate + ATP + CoA → acetyl-CoA + AMP + diphosphate in the cytoplasm. acetyl-CoA synthetase (EC 6.2.1.1), encoded by Hanpo2_15301 or Hanpo2_15387. PMID 8910545.
- H2O + indol-3-ylacetaldehyde + NADP(+) → 2 H+ + indole-3-acetate + NADPH in the cytoplasm. aldehyde dehydrogenase (indole-3-acetaldehyde, NADP) (EC 1.2.1.4), encoded by Hanpo2_16609 or Hanpo2_16764 or Hanpo2_50694 or Hanpo2_92047 or Hanpo2_92307 or Hanpo2_94101.
- (S)-3-methyl-2-oxopentanoate + H+ → 2-methylbutanal + CO2 in the cytoplasm. 3-methyl-2-oxopentanoate decarboxylase (EC 4.1.1.-, 4.1.1.1, 4.1.1.43, 4.1.1.74), encoded by Hanpo2_13455 or Hanpo2_95297 or Hanpo2_99052. PMID 12902239.
- 2-methylbutanal + H+ + NADH → 2-methylbutanol + NAD in the cytoplasm. aldehyde dehydrogenase (2-methylbutanol, NAD) (EC 1.1.1.-, 1.1.1.1, 1.1.1.284), encoded by Hanpo2_15412 or Hanpo2_82460 or Hanpo2_97210. PMID 12702265.
- 2-methylbutanal + H+ + NADPH → 2-methylbutanol + NADP(+) in the cytoplasm. aldehyde dehydrogenase (2-methylbutanol, NADP) (EC 1.1.1.-, 1.1.1.2), encoded by Hanpo2_15351 or Hanpo2_15478 or Hanpo2_15480 or Hanpo2_15489 or Hanpo2_15624 or Hanpo2_16382 or Hanpo2_16387 or Hanpo2_16921 or Hanpo2_17038 or Hanpo2_81143 or Hanpo2_81378. PMID 12210903, 12423374.
- 4-methyl-2-oxopentanoate + H+ → 3-methylbutanal + CO2 in the cytoplasm. 4-methyl-2-oxopentanoate decarboxylase (EC 4.1.1.-), encoded by Hanpo2_99052. PMID 12902239.
- 3-methylbutanal + H+ + NADH → isoamylol + NAD in the cytoplasm. aldehyde dehydrogenase (isoamyl alcohol, NAD) (EC 1.1.1.-, 1.1.1.1, 1.1.1.284), encoded by Hanpo2_15412 or Hanpo2_82460 or Hanpo2_97210. PMID 12702265.
- 3-methylbutanal + H+ + NADPH → isoamylol + NADP(+) in the cytoplasm. aldehyde dehydrogenase (isoamyl alcohol, NADP) (EC 1.1.1.2), encoded by Hanpo2_15478 or Hanpo2_15480 or Hanpo2_16382 or Hanpo2_16921 or Hanpo2_81378. PMID 11742541, 12423374.
- acetate + ATP + CoA → acetyl-CoA + AMP + diphosphate in the nucleus. acetyl-CoA synthetase nuclear (EC 6.2.1.1), encoded by Hanpo2_15301 or Hanpo2_15387. PMID 16857587.
- acetaldehyde + H+ + NADH → ethanol + NAD in the mitochondrion. mitochondrial alcohol dehydrogenase (EC 1.1.1.1), encoded by Hanpo2_15412 or Hanpo2_82460 or OLD_rhto_RHTO_04708. PMID 12499363.
- 2-methylbutanal + H+ + NADH → 2-methylbutanol + NAD in the mitochondrion. aldehyde dehydrogenase (2-methylbutanol, NAD) (EC 1.1.1.1), encoded by Hanpo2_15412 or Hanpo2_82460 or OLD_rhto_RHTO_04708. PMID 12499363.
- H+ + NADH + phenylacetaldehyde → 2-phenylethanol + NAD in the cytoplasm. aldehyde dehydrogenase (2-phenylethanol, NAD) (EC 1.1.1.-, 1.1.1.1, 1.1.1.284), encoded by Hanpo2_15412 or Hanpo2_82460 or Hanpo2_97210. PMID 12702265.
- H+ + NADH + phenylacetaldehyde → 2-phenylethanol + NAD in the mitochondrion. aldehyde dehydrogenase (2-phenylethanol, NAD) (EC 1.1.1.1), encoded by Hanpo2_15412 or Hanpo2_82460 or OLD_rhto_RHTO_04708. PMID 12499363.
- H+ + NADPH + phenylacetaldehyde → 2-phenylethanol + NADP(+) in the cytoplasm. aldehyde dehydrogenase (2-phenylethanol, NADP) (EC 1.1.1.2), encoded by Hanpo2_15478 or Hanpo2_15480 or Hanpo2_16382 or Hanpo2_16921 or Hanpo2_81378. PMID 11742541, 12423374.
- 3-aminopropanal + H2O + NAD → beta-alanine + 2 H+ + NADH in the cytoplasm. aldehyde dehydrogenase (3-aminopropanal, NAD) (EC 1.2.1.3), encoded by Hanpo2_16764 or Hanpo2_50694 or Hanpo2_92047 or Hanpo2_92307 or Hanpo2_94101 or Hanpo2_98060 or OLD_rhto_RHTO0S_21e01882g. PMID 12586697.
- acetaldehyde + H2O + NAD → acetate + 2 H+ + NADH in the mitochondrion. aldehyde dehydrogenase (acetylaldehyde, NAD) (EC 1.2.1.5), encoded by Hanpo2_16764 or Hanpo2_50694 or Hanpo2_92047 or Hanpo2_92307 or Hanpo2_94101. PMID 15256563.
- acetate + ATP + CoA → acetyl-CoA + AMP + diphosphate in the mitochondrion. acetyl-CoA synthetase (EC 6.2.1.1), encoded by Hanpo2_15301 or Hanpo2_15387.
- acetaldehyde + H2O + NADP(+) → acetate + 2 H+ + NADPH in the mitochondrion. aldehyde dehydrogenase (acetylaldehyde, NADP) (EC 1.2.1.5), encoded by Hanpo2_16609 or Hanpo2_16656 or Hanpo2_16764 or Hanpo2_50694 or Hanpo2_92047 or Hanpo2_92307 or Hanpo2_94101. PMID 15256563.
- H2O + indol-3-ylacetaldehyde + NAD → 2 H+ + indole-3-acetate + NADH in the mitochondrion. aldehyde dehydrogenase (indole-3-acetaldehyde, NAD) (EC 1.2.1.5), encoded by Hanpo2_16764 or Hanpo2_50694 or Hanpo2_92047 or Hanpo2_92307 or Hanpo2_94101.
- H2O + indol-3-ylacetaldehyde + NADP(+) → 2 H+ + indole-3-acetate + NADPH in the mitochondrion. aldehyde dehydrogenase (indole-3-acetaldehyde, NADP) (EC 1.2.1.5), encoded by Hanpo2_16609 or Hanpo2_16656 or Hanpo2_16764 or Hanpo2_50694 or Hanpo2_92047 or Hanpo2_92307 or Hanpo2_94101. PMID 9675847.
- 3-methylbutanal + H+ + NADH → isoamylol + NAD in the mitochondrion. aldehyde dehydrogenase (isoamyl alcohol, NAD) (EC 1.1.1.1), encoded by Hanpo2_15412 or Hanpo2_82460 or OLD_rhto_RHTO_04708. PMID 12499363.
- H+ + isobutyraldehyde + NADH → isobutanol + NAD in the mitochondrion. aldehyde dehydrogenase (isobutyl alcohol, NAD) (EC 1.1.1.1), encoded by Hanpo2_15412 or Hanpo2_82460 or OLD_rhto_RHTO_04708. PMID 12499363.
- H2O + NAD + phenylacetaldehyde → 2 H+ + NADH + phenylacetic acid in the cytoplasm. aldehyde dehydrogenase (phenylacetaldehyde, NAD) (EC 1.2.1.3), encoded by Hanpo2_16764 or Hanpo2_50694 or Hanpo2_92047 or Hanpo2_92307 or Hanpo2_94101. PMID 8801420.
- H+ + indol-3-ylacetaldehyde + NADH → NAD + tryptophol in the mitochondrion. aldehyde dehydrogenase (tryptophol, NAD) (EC 1.1.1.1), encoded by Hanpo2_15412 or Hanpo2_82460 or OLD_rhto_RHTO_04708. PMID 12499363.
- 4-aminobutanal + H2O + NAD → gamma-aminobutyrate + 2 H+ + NADH in the mitochondrion. Aminobutyraldehyde dehydrogenase (EC 1.2.1.5), encoded by Hanpo2_16764 or Hanpo2_50694 or Hanpo2_92047 or Hanpo2_92307 or Hanpo2_94101.
- D-fructose 1-phosphate ⇌ D-glyceraldehyde + dihydroxyacetone phosphate in the cytoplasm. D-fructose 1-phosphate D-glyceraldehyde-3-phosphate-lyase (EC 4.1.2.13), encoded by Hanpo2_100096.
- D-fructose 1,6-bisphosphate ⇌ dihydroxyacetone phosphate + glyceraldehyde 3-phosphate in the cytoplasm. fructose-bisphosphate aldolase (EC 4.1.2.13), encoded by Hanpo2_100096. PMID 8435847.
- sedoheptulose 1,7-bisphosphate ⇌ D-erythrose 4-phosphate + dihydroxyacetone phosphate in the cytoplasm. sedoheptulose 1,7-bisphosphate D-glyceraldehyde-3-phosphate-lyase (EC 4.1.2.13), encoded by Hanpo2_100096.
- dihydroxyacetone phosphate ⇌ glyceraldehyde 3-phosphate in the cytoplasm. triose-phosphate isomerase (EC 5.3.1.1), encoded by Hanpo2_44849. PMID 6759603.
- glyceraldehyde 3-phosphate + NAD + phosphate ⇌ 1,3-bisphospho-D-glycerate + H+ + NADH in the cytoplasm. glyceraldehyde-3-phosphate dehydrogenase (EC 1.2.1.12), encoded by Hanpo2_89929 or OLD_rhto_RHTO0S_19e00408g. PMID 3905788.
- 1,3-bisphospho-D-glycerate ⇌ 2,3-bisphospho-D-glyceric acid + H+ in the cytoplasm. diphosphoglyceromutase (EC 5.4.2.11), encoded by Hanpo2_11645 or Hanpo2_82924 or OLD_rhto_RHTO_04793. PMID 6313356.
- 1,3-bisphospho-D-glycerate + ADP ⇌ 3-phosphonato-D-glycerate(3-) + ATP in the cytoplasm. phosphoglycerate kinase (EC 2.7.2.3), encoded by Hanpo2_102344 or OLD_rhto_RHTO0S_30e00254g. PMID 6347186.
- 3-phosphonato-D-glycerate(3-) ⇌ 2-phospho-D-glyceric acid in the cytoplasm. phosphoglycerate mutase (EC 5.4.2.11), encoded by Hanpo2_11645 or Hanpo2_15189 or Hanpo2_82924 or OLD_rhto_RHTO_04793. PMID 3033435.
- 2-phospho-D-glyceric acid ⇌ H2O + phosphoenolpyruvate in the cytoplasm. enolase (EC 4.2.1.11), encoded by Hanpo2_25347. PMID 7520111.
- ADP + H+ + phosphoenolpyruvate → ATP + pyruvate in the cytoplasm. pyruvate kinase (EC 2.7.1.40), encoded by Hanpo2_15725. PMID 6185493.
- H+ + pyruvate → acetaldehyde + CO2 in the cytoplasm. pyruvate decarboxylase (EC 4.1.1.-, 4.1.1.1, 4.1.1.43, 4.1.1.74), encoded by Hanpo2_13455 or Hanpo2_95297 or Hanpo2_99052.
- 2 acetaldehyde → (R)-acetoin in the cytoplasm. acetaldehyde condensation (EC 4.1.1.-, 4.1.1.1, 4.1.1.43, 4.1.1.74), encoded by Hanpo2_13455 or Hanpo2_95297 or Hanpo2_99052. PMID 12902239.
- acetaldehyde + H+ + pyruvate → (R)-acetoin + CO2 in the cytoplasm. pyruvate decarboxylase (acetoin-forming) (EC 4.1.1.-, 4.1.1.1, 4.1.1.43, 4.1.1.74), encoded by Hanpo2_13455 or Hanpo2_95297 or Hanpo2_99052. PMID 12902239.
- acetaldehyde + H+ + NADH → ethanol + NAD in the cytoplasm. alcohol dehydrogenase, (acetaldehyde to ethanol) (EC 1.1.1.1), encoded by Hanpo2_15412 or Hanpo2_82460. PMID 12499363.
- ethanol + NAD → acetaldehyde + H+ + NADH in the cytoplasm. alcohol dehydrogenase (ethanol to acetaldehyde) (EC 1.1.1.1), encoded by Hanpo2_15412 or Hanpo2_82460 or OLD_rhto_RHTO_00513. PMID 12702265.
- acetaldehyde + H2O + NAD → acetate + H+ + NADH in the cytoplasm. acetaldehyde dehydrogenase (EC 1.2.1.3), encoded by Hanpo2_16609 or Hanpo2_16656 or Hanpo2_16764 or Hanpo2_50694 or Hanpo2_92047 or Hanpo2_92307 or Hanpo2_94101 or Hanpo2_98060 or OLD_rhto_RHTO0S_21e01882g.
- formaldehyde + glutathione + NAD → H+ + NADH + S-formylglutathione in the cytoplasm. formaldehyde dehydrogenase (EC 1.1.1.-, 1.1.1.1, 1.1.1.284), encoded by Hanpo2_97210.
- L-glycine + NAD + THF → 5,10-methylenetetrahydrofolate + ammonium + CO2 + NADH in the mitochondrion. glycine cleavage system (EC 1.4.4.2, 1.8.1.4, 2.1.2.10), encoded by OLD_sce_YAL044C and Hanpo2_15592 and Hanpo2_91309 and Hanpo2_15589.
- ATP + D-fructose → ADP + D-fructose 6-phosphate + H+ in the cytoplasm. hexokinase (D-fructose:ATP) (EC 2.7.1.1), encoded by Hanpo2_51058 or Hanpo2_99403.
- D-glucose 6-phosphate ⇌ D-fructose 6-phosphate in the cytoplasm. glucose-6-phosphate isomerase (EC 5.3.1.9), encoded by Hanpo2_15567. PMID 8435847.
- ATP + D-fructose 6-phosphate → ADP + D-fructose 1,6-bisphosphate + H+ in the cytoplasm. phosphofructokinase (EC 2.7.1.11), encoded by (Hanpo2_15722 or Hanpo2_16992) or ((Hanpo2_15722 or Hanpo2_16992) and (Hanpo2_15722 or Hanpo2_16992)). PMID 3007939.
- D-fructose 1,6-bisphosphate + H2O → D-fructose 6-phosphate + phosphate in the cytoplasm. fructose-bisphosphatase (EC 3.1.3.11), encoded by Hanpo2_16585.
- ATP + D-glucose → ADP + D-glucose 6-phosphate + H+ in the cytoplasm. hexokinase (D-glucose:ATP) (EC 2.7.1.1, 2.7.1.2), encoded by Hanpo2_51058 or Hanpo2_99403. PMID 6394965.
- D-glucose 6-phosphate ⇌ D-glucose 1-phosphate in the cytoplasm. phosphoglucomutase (EC 5.4.2.2), encoded by Hanpo2_102034. PMID 18042468, 8119301.
- ATP + D-mannose → ADP + D-mannose 6-phosphate + H+ in the cytoplasm. hexokinase (D-mannose:ATP) (EC 2.7.1.1), encoded by Hanpo2_51058 or Hanpo2_99403.
- H+ + indole-3-pyruvate → CO2 + indol-3-ylacetaldehyde in the cytoplasm. indole-3-pyruvate decarboxylase (EC 4.1.1.-, 4.1.1.1, 4.1.1.43, 4.1.1.74), encoded by Hanpo2_13455 or Hanpo2_95297 or Hanpo2_99052. PMID 12902239.
- H+ + indol-3-ylacetaldehyde + NADH → NAD + tryptophol in the cytoplasm. aldehyde dehydrogenase (tryptophol, NAD) (EC 1.1.1.-, 1.1.1.1, 1.1.1.284), encoded by Hanpo2_15412 or Hanpo2_82460 or Hanpo2_97210. PMID 12702265.
- ATP + oxaloacetate → ADP + CO2 + phosphoenolpyruvate in the cytoplasm. phosphoenolpyruvate carboxykinase (EC 4.1.1.49), encoded by Hanpo2_9224.
- alpha-D-ribose 1-phosphate(2-) ⇌ ribose-5-phosphate in the cytoplasm. phosphopentomutase (EC 5.4.2.2, 5.4.2.7), encoded by Hanpo2_102034 or Hanpo2_75847.
- CoA + NAD + pyruvate → acetyl-CoA + CO2 + NADH in the mitochondrion. pyruvate dehydrogenase (EC 1.2.4.1, 1.8.1.4, 2.3.1.12), encoded by (Hanpo2_15670 and Hanpo2_16822 and Hanpo2_91309 and Hanpo2_16409 and Hanpo2_15951) or OLD_rhto_RHTO_03059. PMID 8433986.
- 5,10-methenyl-THF + H2O → 5-formyltetrahydrofolic acid + H+ in the mitochondrion. tetrahydrofolate aminomethyltransferase (EC 1.4.4.2, 1.8.1.4, 2.1.2.10), encoded by OLD_sce_YAL044C and Hanpo2_15592 and Hanpo2_91309 and Hanpo2_15589.
- H+ + L-glycine + lipoamide → CO2 + S(8)-aminomethyldihydrolipoamide in the mitochondrion. glycine-cleavage complex (lipoamide) (EC 1.4.4.2, 1.8.1.4, 2.1.2.10), encoded by OLD_sce_YAL044C and Hanpo2_15592 and Hanpo2_91309 and Hanpo2_15589.
- S(8)-aminomethyldihydrolipoamide + THF → 5,10-methylenetetrahydrofolate + ammonium + dihydrolipoamide in the mitochondrion. glycine-cleavage system (lipoamide) (EC 1.4.4.2, 1.8.1.4, 2.1.2.10), encoded by OLD_sce_YAL044C and Hanpo2_15592 and Hanpo2_91309 and Hanpo2_15589.
- dihydrolipoamide + NAD → H+ + lipoamide + NADH in the mitochondrion. glycine-cleavage complex (lipoamide) (EC 1.2.4.2, 1.4.4.2, 1.8.1.4, 2.1.2.10, 2.3.1.61), encoded by (OLD_sce_YAL044C and Hanpo2_15592 and Hanpo2_91309 and Hanpo2_15589) or (Hanpo2_17478 and Hanpo2_91309 and Hanpo2_17421).
- 2-oxoglutarate + H+ + lipoamide → CO2 + S(8)-succinyldihydrolipoamide in the mitochondrion. oxoglutarate dehydrogenase (lipoamide) (EC 1.2.4.2, 1.8.1.4, 2.3.1.61), encoded by Hanpo2_17478 and Hanpo2_91309 and Hanpo2_17421. PMID 10224250.
- CoA + S(8)-succinyldihydrolipoamide → dihydrolipoamide + succinyl-CoA in the mitochondrion. oxoglutarate dehydrogenase (dihydrolipoamide S-succinyltransferase) (EC 1.2.4.2, 1.8.1.4, 2.3.1.61), encoded by Hanpo2_17478 and Hanpo2_91309 and Hanpo2_17421. PMID 2178788.
- H+ + L-glycine + lipoylprotein → CO2 + S(8)-aminomethyldihydrolipoylprotein in the mitochondrion. glycine-cleavage complex (lipoylprotein) (EC 1.4.4.2, 1.8.1.4, 2.1.2.10), encoded by OLD_sce_YAL044C and Hanpo2_15592 and Hanpo2_91309 and Hanpo2_15589.
- S(8)-aminomethyldihydrolipoylprotein + THF → 5,10-methylenetetrahydrofolate + ammonium + dihydrolipoylprotein in the mitochondrion. glycine-cleavage complex (lipoylprotein) (EC 1.4.4.2, 1.8.1.4, 2.1.2.10), encoded by OLD_sce_YAL044C and Hanpo2_15592 and Hanpo2_91309 and Hanpo2_15589.
- dihydrolipoylprotein + NAD → H+ + lipoylprotein + NADH in the mitochondrion. glycine-cleavage complex (lipoylprotein) (EC 1.4.4.2, 1.8.1.4, 2.1.2.10), encoded by OLD_sce_YAL044C and Hanpo2_15592 and Hanpo2_91309 and Hanpo2_15589.
- ATP + sedoheptulose 7-phosphate → ADP + H+ + sedoheptulose 1,7-bisphosphate in the cytoplasm. phosphofructokinase (s7p) (EC 2.7.1.11), encoded by (Hanpo2_15722 or Hanpo2_16992) or ((Hanpo2_15722 or Hanpo2_16992) and (Hanpo2_15722 or Hanpo2_16992)).
- sedoheptulose 1,7-bisphosphate → phosphate + sedoheptulose 7-phosphate in the cytoplasm. sedoheptulose bisphosphatase (EC 3.1.3.37), encoded by Hanpo2_98346. PMID 21663798, 22672422.

Genes: Hanpo2_13455, Hanpo2_95297, Hanpo2_99052, Hanpo2_15301, Hanpo2_15387, Hanpo2_15412, Hanpo2_82460, OLD_rhto_RHTO_00513, OLD_rhto_RHTO_04708, Hanpo2_97210, Hanpo2_15351, Hanpo2_15478, Hanpo2_15480, Hanpo2_15489, Hanpo2_15624, Hanpo2_16382, Hanpo2_16387, Hanpo2_16921, Hanpo2_17038, Hanpo2_81143, Hanpo2_81378, Hanpo2_16764, Hanpo2_50694, Hanpo2_92047, Hanpo2_92307, Hanpo2_94101, Hanpo2_98060, OLD_rhto_RHTO0S_21e01882g, Hanpo2_16609, Hanpo2_16656, Hanpo2_100096, Hanpo2_11645, Hanpo2_82924, OLD_rhto_RHTO_04793, Hanpo2_25347, Hanpo2_16585, Hanpo2_15567, Hanpo2_89929, OLD_rhto_RHTO0S_19e00408g, OLD_sce_YAL044C, Hanpo2_15592, Hanpo2_91309, Hanpo2_15589, Hanpo2_17478, Hanpo2_17421, Hanpo2_51058, Hanpo2_99403, Hanpo2_9224, Hanpo2_15722, Hanpo2_16992, Hanpo2_102034, Hanpo2_102344, OLD_rhto_RHTO0S_30e00254g, Hanpo2_15189, Hanpo2_75847, Hanpo2_15670, Hanpo2_16822, Hanpo2_16409, Hanpo2_15951, OLD_rhto_RHTO_03059, Hanpo2_15725, Hanpo2_44849, Hanpo2_98346